Organism: Methanococcus maripaludis (strain C6 / ATCC BAA-1332)

Sub-pathway: AMP from IMP
Step 1 of 2: Adenylosuccinate synthetase, gene purA (MmarC6_1241), UniProt A9A9N1, EC 6.3.4.4
  IMP + L-aspartate + GTP = N(6)-(1,2-dicarboxyethyl)-AMP + GDP + phosphate + 2 H(+) [RHEA:15753]
  Cofactors: Mg(2+)
  Location: Cytoplasm
  Evidence for the pathway: by sequence model

Pathway: AMP biosynthesis via de novo pathway (purine metabolism) in Methanococcus maripaludis (strain C6 / ATCC BAA-1332).
